MNXR168855: reaction in the MetaNetX namespace

Reaction: 3-hydroxydecanoyl-CoA (MNXM10026) = (2E)-decenoyl-CoA (MNXM1104631) + H2O (WATER)
Mass and charge balanced.
Compounds:
- 3-hydroxydecanoyl-CoA (MNXM10026; chebi:86041), C31H50N7O18P3S, charge -4, SMILES CCCCCCCC(O)CC(=O)SCCNC(=O)CCNC(=O)[C@H](O)C(C)(C)COP(=O)([O-])OP(=O)([O-])OC[C@H]1O[C@@H](N2C=NC3=C2N=CN=C3N)[C@H](O)[C@@H]1OP(=O)([O-])[O-]
- (2E)-decenoyl-CoA (MNXM1104631; chebi:61406), C31H48N7O17P3S, charge -4, SMILES CCCCCCC/C=C/C(=O)SCCNC(=O)CCNC(=O)[C@H](O)C(C)(C)COP(=O)([O-])OP(=O)([O-])OC[C@H]1O[C@@H](N2C=NC3=C2N=CN=C3N)[C@H](O)[C@@H]1OP(=O)([O-])[O-]
- H2O (WATER; mnx:WATER), H2O, charge 0, SMILES [H]O[H]

The same reaction in each source database:
- Rhea 46352: (2E)-decenoyl-CoA + H2O = 3-hydroxydecanoyl-CoA
